o-quinone methide (cpd39706) in ModelSEED biochemistry

formula C10H10O3, charge 0; SMILES C=C1C(=O)C(C(C)=O)=CC(C)C1=O; InChIKey XOOPPEIUVGSWLH-UHFFFAOYSA-N

ChEBI 188927

Formed in:
- hydroxyclavatol => H2O + o-quinone methide (rxn56851)
- hydroxyclavatol methyl ether => Methanol + o-quinone methide (rxn56852)
- hydroxyclavatol ethyl ether => Ethanol + o-quinone methide (rxn56853)
Consumed in:
- o-quinone methide + (R)-5-methyl-tetronate => peniphenone D (rxn56854)
- H+ + o-quinone methide + peniphenone D => penilactone A (rxn56855)
- H+ + o-quinone methide + penilactone D => penilactone B (rxn56856)
- o-quinone methide + (S)-5-carboxymethyl-tetronate <=> penilactone D (rxn56857)